# Annexins
Organism: Homo sapiens
Source: HGNC, mainclass

Members (13):
ANXA1, ANXA10, ANXA11, ANXA13, ANXA2, ANXA3, ANXA4, ANXA5, ANXA6, ANXA7, ANXA8, ANXA8L1, ANXA9